MNXR160291: Phosphatidate phosphatase (16:0/20:5(5Z,8Z,11Z,14Z,17Z))

Reaction: 1,2-Diacyl-sn-glycerol(16:0/20:5(5Z,8Z,11Z,14Z,17Z)) (MNXM1091517) + phosphate (MNXM9) = 1-hexadecanoyl-2-5,8,11,14,17-eicosapentaenoyl-sn-glycerol-3-phosphate (MNXM1093531) + H2O (WATER)
Not balanced or not checked.
Compounds:
- 1,2-Diacyl-sn-glycerol(16:0/20:5(5Z,8Z,11Z,14Z,17Z)) (MNXM1091517; biggM:12dgr160205n3)
- phosphate (MNXM9; chebi:43474), HO4P, charge -2, SMILES [H]OP(=O)([O-])[O-]
- 1-hexadecanoyl-2-5,8,11,14,17-eicosapentaenoyl-sn-glycerol-3-phosphate (MNXM1093531; biggM:pa160205n3)
- H2O (WATER; mnx:WATER), H2O, charge 0, SMILES [H]O[H]

The same reaction in each source database:
- BiGG PAPA_PALM_EPA_c (Phosphatidate phosphatase (16:0/20:5(5Z,8Z,11Z,14Z,17Z))): Phosphate + 1,2-Diacyl-sn-glycerol(16:0/20:5(5Z,8Z,11Z,14Z,17Z)) = H2O H2O + 1-hexadecanoyl-2-5,8,11,14,17-eicosapentaenoyl-sn-glycerol-3-phosphate
